Coagulation and clotting factor signaling
Deciphering the Role of the Coagulation Cascade and Autophagy in Cancer-Related Thrombosis and Metastasis. Charlotte Nicole Hill, et al. Front Oncol. 2020;10:605314. PMC7750537, F1

Overview of the coagulation and clotting factor signaling. Increased levels of platelet blood counts and coagulation cascade activation are determinants of a hypercoagulable state. Platelet production (thrombopoiesis) at the bone marrow by megakaryocytes determines platelet counts (A). Upon vascular damage, platelets become activated, adhere to the vascular endothelium and promote neutrophil activation and NET release (B). Platelets, Neutrophils and Endothelial cells become activated and promote thrombus formation, a process mediated by the coagulation cascade activation (C). TF, a transmembrane receptor, initiate the extrinsic blood coagulation pathway once bound in a quaternary complex with FVIIa, that is inhibited by TFPI. The cleavage of FX by FVIIa gives rise to FXa, which in turn cleaves prothrombin into thrombin. Thrombin, FXa and other proteases such as Plasmin, MMPs, and aPC can activate PARs, which signal through PLC-PKC-Ca2+Pathway and activate other signaling pathways such as NFkB and ERK1/2, leading to platelet, neutrophil and EC activation. This pathway also promotes cancer cell growth and invasion. PAR activation leads to receptor internalization, which classically occurs through the endolyosomoal pathway. aPC, activated Protein C; ERK1/2, Extracellular signal-regulated protein kinases 1 and 2; EC, Endothelial Cell; FVIIa, activated factor VII; FX, factor X; FXa, activated FX; MMPs, matrix metalloproteases; NET, Neutrophil Extracellular Trap; NFkB, Nuclear-Factor kappa B; PAR, protease activated receptor; TFPI, Tissue Factor Pathway Inhibitor.

Text mining of the figure suggests these Homo sapiens genes: TFPI, PLG, APC
